carvone reductase
KEGG reaction R06372

## Equation
(+)-(S)-Carvone + Reduced acceptor <=> (1R,4S)-Iso-dihydrocarvone + Acceptor

## Compounds
* Acceptor (C00028)
* Reduced acceptor (C00030)
* (+)-(S)-Carvone (C11383, C10H14O)
* (1R,4S)-Iso-dihydrocarvone (C11412, C10H16O)

## Substrate-product pairs
* (+)-(S)-Carvone / (1R,4S)-Iso-dihydrocarvone (RC01501)

## Pathways
* Limonene degradation (map00903)
* Microbial metabolism in diverse environments (map01120)

## Enzymes
* carvone reductase (EC 1.3.99.25)

## Cross-references
* RHEA: 32430
